Compound: Platydesmine
KEGG compound C16721

Properties:
Formula: C15H17NO3
Exact mass: 259.1208
Mol weight: 259.30

Reactions:
4-Hydroxy-2-quinolone <=> Platydesmine (R08474)
Platydesmine <=> Dictamnine (R08475)

Pathways:
Biosynthesis of various alkaloids (map00996)
Biosynthesis of alkaloids derived from shikimate pathway (map01063)

Cross-references:
CAS: 2824-86-4
PubChem: 96023245
KNApSAcK: C00026361
NIKKAJI: J15.148C
